MNXR161124: Phospholipid: diacylglycerol acyltransferase (20:5(5Z,8Z,11Z,14Z,17Z)/20:5(5Z,8Z,11Z,14Z,17Z)/20:5(5Z,8Z,11Z,14Z,17Z))

Reaction: 1,2-Diacyl-sn-glycerol(20:5(5Z,8Z,11Z,14Z,17Z)/20:5(5Z,8Z,11Z,14Z,17Z)) (MNXM1091561) + Phosphatidylethanolamine(16:0/20:5(5Z,8Z,11Z,14Z,17Z)) (MNXM1093853) = Triacylglycerol (20:5(5Z,8Z,11Z,14Z,17Z)/20:5(5Z,8Z,11Z,14Z,17Z)/20:5(5Z,8Z,11Z,14Z,17Z)) (MNXM1094232) + 1-hexadecanoyl-sn-glycero-3-phosphoethanolamine (MNXM32511)
Not balanced or not checked.
Compounds:
- 1,2-Diacyl-sn-glycerol(20:5(5Z,8Z,11Z,14Z,17Z)/20:5(5Z,8Z,11Z,14Z,17Z)) (MNXM1091561; biggM:12dgr205n3)
- Phosphatidylethanolamine(16:0/20:5(5Z,8Z,11Z,14Z,17Z)) (MNXM1093853; biggM:pe160205n3)
- Triacylglycerol (20:5(5Z,8Z,11Z,14Z,17Z)/20:5(5Z,8Z,11Z,14Z,17Z)/20:5(5Z,8Z,11Z,14Z,17Z)) (MNXM1094232; biggM:tag205n3205n3205n3)
- 1-hexadecanoyl-sn-glycero-3-phosphoethanolamine (MNXM32511; chebi:73004), C21H44NO7P, charge 0, SMILES CCCCCCCCCCCCCCCC(=O)OC[C@@H](O)COP(=O)([O-])OCC[NH3+]

The same reaction in each source database:
- BiGG PLDAGAT_EPA_EPA_EPA_PE_10_c (Phospholipid: diacylglycerol acyltransferase (20:5(5Z,8Z,11Z,14Z,17Z)/20:5(5Z,8Z,11Z,14Z,17Z)/20:5(5Z,8Z,11Z,14Z,17Z))): 1-Acyl-sn-glycero-3-phosphoethanolamine (n-C16:0) + Triacylglycerol (20:5(5Z,8Z,11Z,14Z,17Z)/20:5(5Z,8Z,11Z,14Z,17Z)/20:5(5Z,8Z,11Z,14Z,17Z)) = 1,2-Diacyl-sn-glycerol(20:5(5Z,8Z,11Z,14Z,17Z)/20:5(5Z,8Z,11Z,14Z,17Z)) + Phosphatidylethanolamine(16:0/20:5(5Z,8Z,11Z,14Z,17Z))
